Reaction: H2O + Parabanic acid <-> Oxalureate (SABIO-RK)

Blastobacter sp.: maleimide hydrolase (EC 3.5.2.16).
  - H2O + Parabanic acid => Oxalureate; rate law Michaelis-Menten; pH 7.5, 30 °C; Vmax 0.006167 mol s^-1 g^-1, Vmax/Km(Parabanic acid) 0.1 l g^-1 s^-1, Km(Parabanic acid) 0.062 M, concentration(Parabanic acid) 0 to 0.02 M